Pathway figure: Targeted mutagenesis in the medicinal plant Salvia miltiorrhiza
Paper: Targeted mutagenesis in the medicinal plant Salvia miltiorrhiza. Bin Li, et al. Sci Rep. 2017;7:43320. PMC5335714, F1

Caption: The predicted biosynthetic pathway of tanshinones. SmCPS1 is the entry enzyme, and uses the precursor of diterpenes, GGPP, as its substrate for generating tanshinones. Solid arrows indicate established relationships; dashed arrows indicate hypothetical relationships.
